Xylan degradation in Aspergillus niger (strain ATCC MYA-4892 / CBS 513.88 / FGSC A1513)

Class: Glycan degradation

Member: Probable endo-1,4-beta-xylanase 5, gene XYN5, UniProt A2R4D1, EC 3.2.1.8
  Endohydrolysis of (1->4)-beta-D-xylosidic linkages in xylans.
  Location: Secreted
  Function: Endo-1,4-beta-xylanase involved in the hydrolysis of xylan, a major structural heterogeneous polysaccharide found in plant biomass representing the second most abundant polysaccharide in the biosphere, after cellulose.
Member: Probable acetylxylan esterase A, gene axeA, UniProt A2QZI3, EC 3.1.1.72
  Deacetylation of xylans and xylo-oligosaccharides.
  Location: Secreted
Member: Probable endo-1,4-beta-xylanase B, gene xlnB, UniProt A2Q7I0, EC 3.2.1.8
  Endohydrolysis of (1->4)-beta-D-xylosidic linkages in xylans.
  Location: Secreted
  Function: Endo-1,4-beta-xylanase involved in the hydrolysis of xylan, a major structural heterogeneous polysaccharide found in plant biomass representing the second most abundant polysaccharide in the biosphere, after cellulose.
Member: Probable endo-1,4-beta-xylanase C, gene xlnC, UniProt A2QFV7, EC 3.2.1.8
  Endohydrolysis of (1->4)-beta-D-xylosidic linkages in xylans.
  Location: Secreted
  Function: Endo-1,4-beta-xylanase involved in the hydrolysis of xylan, a major structural heterogeneous polysaccharide found in plant biomass representing the second most abundant polysaccharide in the biosphere, after cellulose.
Member: Probable exo-1,4-beta-xylosidase xlnD, gene xlnD, UniProt A2QA27, EC 3.2.1.37
  Hydrolysis of (1->4)-beta-D-xylans, to remove successive D-xylose residues from the non-reducing termini.
  Location: Secreted
  Function: Xylan 1,4-beta-xylosidase involved in the hydrolysis of xylan, a major structural heterogeneous polysaccharide found in plant biomass representing the second most abundant polysaccharide in the biosphere, after cellulose.
